# CD1A
Organism: Homo sapiens
Protein name: T-cell surface glycoprotein CD1a

Ligands in cell-cell communication lists:
- B2M (Beta-2-microglobulin): listed by CellTalkDB, Cellinker (via LIANA), LIANA consensus, LRdb, NicheNet v2, OmniPath ligrecextra, Ramilowski 2015, connectomeDB2020, iTALK; secreted ligand; literature supported; PMID 12833155, 15723809, 33961028, 35790773, 36550321, 25642819, 27548435, 31901073, 16189514